MNXR141728: reaction in the MetaNetX namespace

Reaction: 2 Cytochrome c + sulfite + H2O = sulfate + 2 Reduced cytochrome c
Not balanced or not checked.
Compounds:
- Cytochrome c (MNXM1108008; sabiorkM:2072), C42H52FeN8O6S2, charge 0, SMILES CN=C(O)C(N)CSC(C)C1=C(C)/C2=C/C3=C(C(C)SCC(N)C(=O)[N-]C)C(C)=C(/C=C4NC(=C\C5=N/C(=C\C1=N2)C(C)=C5CCC(=O)O)/C(CCC(=O)[O-])=C\4C)N3.[Fe+2]
- sulfite (MNXM726339; chebi:17359), O3S, charge -2, SMILES O=S([O-])[O-]
- H2O (WATER; mnx:WATER), H2O, charge 0, SMILES [H]O[H]
- sulfate (MNXM58; chebi:16189), O4S, charge -2, SMILES O=S(=O)([O-])[O-]
- Reduced cytochrome c (MNXM731982; sabiorkM:2881)
EC numbers: 1.8.2.1 (sulfite dehydrogenase (cytochrome)); 1.8.3.1 (sulfite oxidase)

The same reaction in each source database:
- SABIO-RK 6938: H2O + 2 Cytochrome c + Sulfite = 2 H+ + Sulfate + 2 Reduced cytochrome c
